SQ 29548
Mus musculus, Comparative Toxicogenomics Database, MeSH C045749

Effects on cell and tissue processes:
- SQ 29548 inhibits the reaction [8-epi-prostaglandin F2alpha affects positive regulation of vasoconstriction], in Ductus Arteriosus (PMID 22565502)
- SQ 29548 inhibits the reaction [8-isoprostaglandin E2 affects positive regulation of vasoconstriction], in Ductus Arteriosus (PMID 22565502)
- SQ 29548 inhibits the reaction [20-hydroxy-5,8,11,14-eicosatetraenoic acid results in increased vasoconstriction], in Aorta (PMID 27492226)
- SQ 29548 inhibits the reaction [Arachidonic Acid results in increased vasoconstriction], in Aorta (PMID 27492226)
- SQ 29548 inhibits the reaction [Tetrachlorodibenzodioxin promotes the reaction [Arachidonic Acid results in increased vasoconstriction]], in Aorta (PMID 27492226)
